Pathway: glycogen degradation
Organism: Escherichia coli (strain SE11)

Class: Glycan degradation

Member: Glycogen debranching enzyme, gene glgX (ECSE_3700), UniProt B6I2Z7, EC 3.2.1.196
  Hydrolysis of (1->6)-alpha-D-glucosidic linkages to branches with degrees of polymerization of three or four glucose residues in limit dextrin.
  Function: Removes maltotriose and maltotetraose chains that are attached by 1,6-alpha-linkage to the limit dextrin main chain, generating a debranched limit dextrin.
  Evidence for the pathway: by sequence model
